arabidiol biosynthesis

Organism: Arabidopsis thaliana
Source: AraCyc 15.0

Steps:
1. arabidiol => (3S)-2,3-epoxy-2,3-dihydrosqualene + H2O (EC 4.2.1.124; RXN-9684)
   enzyme: arabidiol synthase, encoded by AT4G15340.1; evidence: experimental, PMID 16774269, 17474751

Genes (1): PEN1

Identifier: PWY-6007
Pathway class: (3E)-4,8-dimethylnona-1,3,7-triene biosynthesis
Linked pathways: (3S)-2,3-epoxy-2,3-dihydrosqualene -> epoxysqualene biosynthesis
Evidence: experimental
References: PMID 16774269, 17474751

Summary:
Triterpene compounds are plant secondary metabolites that are often involved in plant defense and may also have beneficial effects when ingested by humans. They arise from numerous different cyclizations of 2,3-oxidosqualene catalyzed by various oxidosqualene cyclases (OSCs) [PMID 16581287, 17446857, 10536024]. Attempts to determine the functional specificity of members of the OSC family of enzymes in Arabidopsis led to the discovery that PEN1 produces arabidiol when expressed in yeast [PMID 17474751, 16774269] or examined in vitro [PMID 17474751].

Arabidiol has not yet been isolated from Arabidopsis or any other plants, but a closely related tricyclic triterpene, thalianol, has been identified in Arabidopsis root extracts [PMID 18356490]. 

The identification of arabidiol in Arabidopsis should help to confirm the presence of this biosynthetic pathway and further characterization of PEN1 should clarify its biological importance.
